PGLYRP2 (Homo sapiens): relations recorded in HumanCyc
The pairs below are inferred automatically from reactions and complexes. Any citations are for those, not for the pair itself.

PGLYRP2 catalyses a step that precedes the step catalysed by HEXA; HEXB.
PGLYRP2 controls production of L-Ala-gamma-D-Glu-meso-Dap-D-Ala(1-).